# Isohelenol
KEGG compound C09485

## Properties
Formula: C15H18O5
Exact mass: 278.1154
Mol weight: 278.30

## Classification
Phytochemical compounds > Terpenoids > Sesquiterpenoids (C15) > Pseudoguaianolide

## Cross-references
CAS: 71013-32-6
PubChem: 11676
KNApSAcK: C00003307
NIKKAJI: J2.770.062D
